Curated chemical-gene interactions, Comparative Toxicogenomics Database
Organism: organism not stated

Interactions in context:
- the compound inhibits the reaction [BCL2L1 protein inhibits the reaction [Paclitaxel results in increased activity of and results in increased cleavage of CASP3 protein]] (PMID 10516758)

Compound: bryostatin 1 (MeSH C046785)
